# AMPK-CSF2RB-NOS3 complex
Organism: Bos taurus
Source: CORUM 5.0

Subunits:
- CSF2RB
- NOS3
- PRKAB2
- PRKAG1
- PRKAG3